Dhrs1 (MGI:MGI:1196314)
GO-CAM causal activity model. Organism: Mus musculus.

Annotated activities:
- Dhrs1 has no recorded biological process [GO_REF:0000015]
Other statements:
- Dhrs1 (located in mitochondrial inner membrane) [PMID 12865426]
- Dhrs1 (located in mitochondrion) [PMID 18614015]